Pathway: L-isoleucine biosynthesis
Organism: Chelativorans sp. (strain BNC1)

Class: Amino-acid biosynthesis

Sub-pathway: L-isoleucine from 2-oxobutanoate
Step 2 of 4: Ketol-acid reductoisomerase (NADP(+)), gene ilvC (Meso_1496), UniProt Q11I83, EC 1.1.1.86
  (2R)-2,3-dihydroxy-3-methylbutanoate + NADP(+) = (2S)-2-acetolactate + NADPH + H(+) [RHEA:22068]
  (2R,3R)-2,3-dihydroxy-3-methylpentanoate + NADP(+) = (S)-2-ethyl-2-hydroxy-3-oxobutanoate + NADPH + H(+) [RHEA:13493]
  Cofactors: Mg(2+)
  Function: Involved in the biosynthesis of branched-chain amino acids (BCAA). Catalyzes an alkyl-migration followed by a ketol-acid reduction of (S)-2-acetolactate (S2AL) to yield (R)-2,3-dihydroxy-isovalerate. In the isomerase reaction, S2AL is rearranged via a Mg-dependent methyl migration to produce 3-hydroxy-3-methyl-2-ketobutyrate (HMKB). In the reductase reaction, this 2-ketoacid undergoes a metal-dependent reduction by NADPH to yield (R)-2,3-dihydroxy-isovalerate.
  Evidence for the pathway: by sequence model
